Pathway figure: DEGs’ products protein-protein interaction network for each mineral
Paper: Muscle transcriptome analysis reveals genes and metabolic pathways related to mineral concentration in Bos indicus. Juliana Afonso, et al. Sci Rep. 2019;9:12715. PMC6722098, F1
Text mining of the figure suggests these Homo sapiens genes: PREP, COMP, SON, ADAM2, APOO, POSTN, CYCS, ELOA, VCAN

Caption: DEGs’ products protein-protein interaction network for each mineral. Proteins not partaking in an interaction are not shown. The line thickness between two proteins indicates the strength of data support. The colors inside the circles represent DEGs participating in the same pathway. The yellow halos represent DEGs upregulated in the H groups in relation to the L groups. The DEGs without a yellow halo were downregulated in the H groups in relation to L groups. (A) S, (B) K, (C) P, (D) Ca, (E) Na, (F) Mg, (G) Se, (H) Cu, and (I) Zn.
